Drug: Pefcalcitol (JAN/USAN/INN)
KEGG drug D10565

Properties
  Formula: C26H34F5NO4
  Exact mass: 519.2408
  Mol weight: 519.54

Efficacy
  Antipsoriatic, Vitamin D receptor agonist

Targets
  NR1I1 (VDR)

Classification
  Target-based classification of drugs > Nuclear receptors > Thyroid hormone like receptors > Vitamin D3 like receptor > NR1I1 (VDR)

Comment
  Treatment of plaque psoriasis

Cross-references
  CAS: 381212-03-9
  PubChem: 254741527
